Curated chemical-gene interactions, Comparative Toxicogenomics Database
Organism: Rattus norvegicus

Interactions in context:
- the compound promotes the reaction [Glutamic Acid results in increased expression of SLC3A2 mRNA] (PMID 25551766)
- the compound promotes the reaction [Glutamic Acid results in increased expression of SLC7A11 mRNA] (PMID 25551766)

Effects on cell and tissue processes:
- the compound inhibits the reaction [Glutamic Acid results in increased cell death], in PC12 Cells (PMID 25551766)
- the compound inhibits the reaction [Yi-Gan San inhibits the reaction [Glutamic Acid results in increased cell death]], in PC12 Cells (PMID 25551766)

Compound: geissoschizine methylether (MeSH C110832)
